# NPY2R
Organism: Homo sapiens
Protein name: Neuropeptide Y receptor type 2

Ligands in cell-cell communication lists:
- NPY (Pro-neuropeptide Y): listed by Baccin 2019 (via LIANA), CellChatDB (via LIANA), CellChatDB v2, CellPhoneDB v5, CellTalkDB, Cellinker (via LIANA), ConnectomeDB2025, EMBRACE (via LIANA), Guide to Pharmacology (via LIANA), HPMR (via LIANA), LIANA consensus, LRdb, NeuronChatDB, NicheNet v1, NicheNet v2, OmniPath ligrecextra, Pavlicev 2017, Ramilowski 2015, connectomeDB2020, iTALK; NPY signalling; secreted signaling; KEGG: hsa04080; Signaling by Pro-neuregulin; ligand-receptor; Neuropeptide; secreted ligand; literature supported; stimulation; PMID 9001438, 9549761, 8632753, 7592910, 7559383, 12007534, 15966750, 36525977, 35507650
- PYY (Peptide YY): listed by Baccin 2019 (via LIANA), CellChatDB (via LIANA), CellChatDB v2, CellPhoneDB (via LIANA), CellPhoneDB v5, CellTalkDB, Cellinker (via LIANA), ConnectomeDB2025, EMBRACE (via LIANA), Guide to Pharmacology (via LIANA), LIANA consensus, LRdb, NicheNet v1, NicheNet v2, OmniPath ligrecextra, Pavlicev 2017, Qiao 2014, Ramilowski 2015, connectomeDB2020, iTALK; NPY signalling; secreted signaling; KEGG: hsa04080; Signaling by Peptide YY; ligand-receptor; secreted ligand; literature supported; stimulation; PMID 8632753, 7592910, 11408607, 23597562, 36525977
- PPY (Pancreatic polypeptide prohormone): listed by CellChatDB (via LIANA), CellChatDB v2, CellPhoneDB v5, CellTalkDB, ConnectomeDB2025, EMBRACE (via LIANA), LIANA consensus, LRdb, NicheNet v1, NicheNet v2, OmniPath ligrecextra, Pavlicev 2017, Ramilowski 2015, iTALK; NPY signalling; secreted signaling; KEGG: hsa04080; Signaling by Peptide YY; ligand-receptor; putative; predicted; PMID 15966750
- (-)-Morphine: listed by MetaLinksDB; metabolite binding; score 444
- 2-Arachidonyl Glycerol ether: listed by MetaLinksDB; metabolite binding; score 205
- AGT (Angiotensinogen): listed by NicheNet v1; predicted
- ANXA1 (Annexin A1): listed by NicheNet v1; predicted
- APLN (Apelin): listed by NicheNet v1; predicted
- APP (Amyloid-beta precursor protein): listed by NicheNet v1; predicted
- Acetaldehyde: listed by MetaLinksDB; metabolite binding; score 322
- Acetylcholine: listed by MetaLinksDB; metabolite activation; score 921
- Adenosine: listed by MetaLinksDB; metabolite binding; score 921
- Alfentanil: listed by MetaLinksDB; metabolite binding; score 273
- Amitriptyline: listed by MetaLinksDB; metabolite binding; score 286
- Amoxapine: listed by MetaLinksDB; metabolite binding; score 214
- Amphetamine: listed by MetaLinksDB; metabolite binding; score 275
- Anandamide: listed by MetaLinksDB; metabolite binding; score 211
- C3 (Complement C3): listed by NicheNet v1; predicted
- C5 (Complement C5): listed by NicheNet v1; predicted
- CCL19 (C-C motif chemokine 19): listed by NicheNet v1; predicted
- CCL20 (C-C motif chemokine 20): listed by NicheNet v1; predicted
- CCL21 (C-C motif chemokine 21): listed by NicheNet v1; predicted
- CCL25 (C-C motif chemokine 25): listed by NicheNet v1; predicted
- CCL27 (C-C motif chemokine 27): listed by NicheNet v1; predicted
- CCL28 (C-C motif chemokine 28): listed by NicheNet v1; predicted
- CCL5 (C-C motif chemokine 5): listed by NicheNet v1; predicted
- CORT (Cortistatin): listed by NicheNet v1; predicted
- CXCL10 (C-X-C motif chemokine 10): listed by NicheNet v1; predicted
- CXCL11 (C-X-C motif chemokine 11): listed by NicheNet v1; predicted
- CXCL12 (Stromal cell-derived factor 1): listed by NicheNet v1; predicted
- CXCL13 (C-X-C motif chemokine 13): listed by NicheNet v1; predicted
- CXCL16 (C-X-C motif chemokine 16): listed by NicheNet v1; predicted
- CXCL2 (C-X-C motif chemokine 2): listed by NicheNet v1; predicted
- CXCL3 (C-X-C motif chemokine 3): listed by NicheNet v1; predicted
- CXCL5 (C-X-C motif chemokine 5): listed by NicheNet v1; predicted
- CXCL6 (C-X-C motif chemokine 6): listed by NicheNet v1; predicted
- CXCL9 (C-X-C motif chemokine 9): listed by NicheNet v1; predicted
- Carvedilol: listed by MetaLinksDB; metabolite binding; score 274
- Chlorpromazine: listed by MetaLinksDB; metabolite binding; score 267
- Ciprofloxacin: listed by MetaLinksDB; metabolite binding; score 282
- Clenbuterol: listed by MetaLinksDB; metabolite binding; score 276
- Cyclohexylamine: listed by MetaLinksDB; metabolite binding; score 307
- D-Mannose: listed by MetaLinksDB; metabolite binding; score 322
- Desipramine: listed by MetaLinksDB; metabolite binding; score 280
- Dopamine: listed by MetaLinksDB; metabolite binding; score 925
- GAL (Galanin peptides): listed by NicheNet v1; predicted
- Glycine: listed by MetaLinksDB; metabolite binding; score 283
- HEBP1 (Heme-binding protein 1): listed by NicheNet v1; predicted
- Histamine: listed by MetaLinksDB; metabolite binding; score 935; metabolite activation
- INSL5 (Insulin-like peptide INSL5): listed by NicheNet v1; predicted
- KNG1 (Kininogen-1): listed by NicheNet v1; predicted
- MG(0:0/20:4(5Z,8Z,11Z,14Z)/0:0): listed by MetaLinksDB; metabolite binding; score 910
- NMS (Neuromedin-S): listed by NicheNet v1; predicted
- NMU (Neuromedin-U): listed by NicheNet v1; predicted
- NPB (Neuropeptide B): listed by NicheNet v1; predicted
- NPW (Neuropeptide W): listed by NicheNet v1; predicted
- Norepinephrine: listed by MetaLinksDB; metabolite binding; score 932
- Nortriptyline: listed by MetaLinksDB; metabolite binding; score 286
- Oxymetazoline: listed by MetaLinksDB; metabolite binding; score 270
- PA(16:0/16:0): listed by MetaLinksDB; metabolite binding; score 322
- PDYN (Proenkephalin-B): listed by NicheNet v1; predicted
- PE(16:0/16:0): listed by MetaLinksDB; metabolite binding; score 322
- PENK (Proenkephalin-A): listed by NicheNet v1; predicted
- PF4 (Platelet factor 4): listed by NicheNet v1; predicted
- PMCH (Pro-MCH): listed by NicheNet v1; predicted
- PNOC (Prepronociceptin): listed by NicheNet v1; predicted
- POMC (Pro-opiomelanocortin): listed by NicheNet v1; predicted
- PPBP (Platelet basic protein): listed by NicheNet v1; predicted
- Palmitic acid: listed by MetaLinksDB; metabolite binding; score 467; metabolite activation
- Polyoxyethylene 40 monostearate: listed by MetaLinksDB; metabolite binding; score 287
- Prazosin: listed by MetaLinksDB; metabolite binding; score 366
- Prostaglandin E1: listed by MetaLinksDB; metabolite binding; score 271
- Prostaglandin E2: listed by MetaLinksDB; metabolite binding; score 928
- RLN3 (Relaxin-3): listed by NicheNet v1; predicted
- Retinal: listed by MetaLinksDB; metabolite binding; score 322
- SAA1 (Serum amyloid A-1 protein): listed by NicheNet v1; predicted
- SST (Somatostatin): listed by NicheNet v1; predicted
- Serotonin: listed by MetaLinksDB; metabolite binding; score 928
- Tamsulosin: listed by MetaLinksDB; metabolite binding; score 325
- Thioproperazine: listed by MetaLinksDB; metabolite binding; score 275
- Thymidine: listed by MetaLinksDB; metabolite binding; score 205
- Trazodone: listed by MetaLinksDB; metabolite binding; score 209
- Trehalose: listed by MetaLinksDB; metabolite binding; score 322
- Valsartan: listed by MetaLinksDB; metabolite binding; score 417; metabolite activation
- beta-Ionone: listed by MetaLinksDB; metabolite binding; score 322